RAB18 (RAB18, member RAS oncogene family)
Signalling relations curated in SPIKE. Organism: Homo sapiens.

- Member of: Rab GTPases (family)
- Interacts with: TOM1L1 (IP) [PMID 16169070]; PDE6D (IP) [PMID 16169070]